MNXR100059: Globoside (cho) exchange

Reaction: Globoside (MNXM736488) [side 1] = Globoside (MNXM736488) [side 2]
Mass and charge balanced. Transport between compartments.
Compounds:
- Globoside (MNXM736488; biggM:gbside_cho)

The same reaction in each source database:
- BiGG EX_gbside_cho_e (Globoside (cho) exchange): Globoside [model boundary] = Globoside [extracellular]
- BiGG GBSIDEte_cho (Globoside transport): Globoside [extracellular] = Globoside [cytosol]
- BiGG GBSIDEtl_cho (Globoside intracellular transport): Globoside [lysosome] = Globoside [cytosol]
